1-hydroxypyrene
Chrysemys picta, Comparative Toxicogenomics Database, MeSH C033146

Interactions in context:
- 1-hydroxypyrene inhibits the reaction [[6-fluorotestosterone co-treated with Norgestrel] binds to and results in increased activity of AR protein] (PMID 33049310)
- 1-hydroxypyrene binds to and results in increased activity of ESR1 protein (PMID 33049310)
- 1-hydroxypyrene binds to and results in increased activity of THRA protein (PMID 33049310)
